2-hydroxyoleic acid
Rattus norvegicus, Comparative Toxicogenomics Database, MeSH C483229

Effects on cell and tissue processes:
- 2-hydroxyoleic acid inhibits the reaction [Gentamicins results in increased cell death], in Cochlea, Hair Cells, Auditory (PMID 24798086)
